β-alanine biosynthesis III

Organisms with evidence: Methanocaldococcus jannaschii, Escherichia coli str. K-12 substr. MG1655
Source: MetaCyc

Identifier: PWY-5155
Synonyms: β-alanine biosynthesis III
Pathway class: β Alanine Biosynthesis
Part of: superpathway of coenzyme A biosynthesis I (bacteria)
Linked pathways: β-alanine -> phosphopantothenate biosynthesis I; L-aspartate -> L-aspartate biosynthesis
Expected taxonomic range: Archaea; Bacteria

Reactions in order:
1. H+ + L-aspartate => β-alanine + CO2 (EC 4.1.1.11; ASPDECARBOX-RXN)
   enzyme: aspartate 1-decarboxylase [Methanocaldococcus jannaschii], encoded by mfnA (MJ0050); cofactors: pyridoxal 5'-phosphate
   enzyme: aspartate 1-decarboxylase, gene not recorded (protein PanD α cleavage product + PanD β cleavage product); inhibited by D-cycloserine, acetyl-CoA-bound PanD maturation factor, hydroxylamine, sodium tetrahydridoborate, D-serine (competitive), hydrazine
   enzyme: aspartate 1-decarboxylase [Escherichia coli], encoded by panD

Genes (2): mfnA, panD
